Epididymal agenesis leads to Impaired, Spermatogenesis
Key event relationship 3170, AOP-Wiki
Upstream event: Epididymal agenesis
Downstream event: Impaired, Spermatogenesis

Taxa (evidence): Vertebrates (moderate)
Life stages: During development and at adulthood (moderate)
Sex: Male (high)

Part of:
- Decreased, Chicken Ovalbumin Upstream Promoter Transcription Factor II (COUP-TFII) leads to Impaired, Spermatogenesis (AOP 526)

Description:
In this key event relationship we are focused on epididymal agenesis and malformation of epididymis, and resulting impairment of spermatogenesis. During development issues arise with organ formation, with resulting impairment observed in mature individuals. The epididymus is a tube that is connected to each testes which stores sperm during maturation, as well as where sperm develop motility and fertilization capability (James et al. 2020). Impaired spermatogenesis results in a number of issues, including decreased sperm count, increased number of abnormal sperm, and limited regions in which sperm are able to develop.

Evidence collection:
This Key Event Relationship was developed as part of an Environmental Protection Agency effort to represent putative AOPs from peer-reviewed literature which were heretofore unrepresented in the AOP-Wiki. Palermo et al. (2021) focused on identifying Adverse Outcome Pathways associated with adverse male reproductive outcomes from phthalate exposure through review of existing literature, and provided initial network analysis.
Authors of KER 3170 did a further evaluation of published peer-reviewed literature to provide additional evidence in support of the key event relationship.

Biological plausibility:
Predominantly in laboratory mammal studies, malformations from toxicant exposure or genetic damage have resulted in a variety of types of spermatogenesis impairment. Abnormalities in epididymes disrupt the connection to testes and proper organ formation, inhibiting development of sperm with proper fertility, maturation, and reproductive capabilities, as well as proper storage. Empirical studies generally examine sperm counts, the number of abnormal sperm, and whether germ cell formation is limited.

Empirical evidence:
Species | Duration | Dose | Increased Epidydimal Agenesis? | Impaired Spermatogenesis? | Summary | Citation
Rat (Rattus norvegicus) | 80 days in utero - maturity | 500 mg/kg/d DBP 10 days in utero, followed through maturity | yes | yes | Sprague-Dawley rats, increased incidence of epidydimal agenesis and abnormal epididymis, resulting decreased number of spermatocytes and increased number of abnormal gonocytes. | Barlow et al. (2003)
Rat (Rattus norvegicus) | 100 days in utero - maturity | 50 mg/kg flutamide in utero, single dose on different days, followed through maturity | yes | yes | Sprague-Dawley rats, increased incidence of epididymal agenesis and malformations, resulting decreased number of sperm and areas with sperm cells. | Foster et al. (2005)
Rat (Rattus norvegicus) | 10 days | 250, 500, 700 mg/kg/d DBP, 1, 12.5, 25 mg/kg/d flutamide in utero | yes | yes | Sprague-Dawley rats, dose-dependent decrease in testosterone levels and increased incidence of epidydimal agenesis and resulting abnormal or reduced spermatogenesis, and decreased sperm count. | Kim et al. (2010)
Rat (Rattus norvegicus) | 36 days in utero -maturity | 20, 200, 2000, 10000 ppm/d DBP in utero, followed through maturity | yes | yes | CD(SD)IGS rats, dose-dependent increased incidence of epididymis malformations and resulting reduction and loss of spermatocyte development and decreases in sperm count. | Lee et al. (2004)
Mouse (Mus musculus) | 3 months | 1 mg/50 g bw tamoxifen for 5 consecutive days in utero, knock-out gene study, juvenile exposure. | yes | yes | COUP-TFII flox/flox mice and CAGG-Cre-ERTM mice, increased incidence of abnormal epididymis formation and resulting spermatogenesis defects and arrest. | Qin et al. (2008)
Rat (Rattus norvegicus) | 70 days | 50, 250, 500 mg/kg/day DBP in utero, followed through maturity | yes | yes | Sprague-Dawley rats, dose dependent increased incidence of epidydimal abnormalities and resulting lower sperm count and decreased sperm motility. | Zhang et al. (2004)

Taxonomic applicability:
Life Stage: Problems first can be observed during development, with adverse outcome manifesting in mature individuals.
Sex: Applies to males.
Taxonomic: Most representative studies have been done in mammals (humans, lab mice, lab rats); plausible for all vertebrates.

References:
Barlow, N.J. and Foster, P.M.D. 2003b. Pathogenesis of Male Reproductive Tract Lesions from Gestation Through Adulthood Following in Utero Exposure to Di(n-butyl) Phthalate. Toxicologic Pathology 31:397–410.
Foster, P.M.D. and Harris, M.W. 2005. Changes in Androgen-Mediated Reproductive Development in Male Rat Offspring Following Exposure to a Single Oral Dose of Flutamide at Different Gestational Ages. Toxicological Sciences 85: 1024–1032.
James, E.R., Carrell, D.T., Aston, K.I., Jenkins, T.G., Yeste, M., and Salas-Huetos, A. 2020. The Role of the Epididymis and the Contribution of Epididymosomes to Mammalian Reproduction. International Journal of Molecular Sciences 21: 5377.
Kim, T.S., Jung, K.K., Kim, S.S., Kang, I.H., Baek, J.H., Nam, H.-S., Hong, S.-K., Lee, B.M., Hong, J.T., Oh, K.W., Kim, H.S., Han, S.Y., and Kang, T.S. 2010. Effects of in Utero Exposure to DI(n-Butyl) Phthalate on Development of Male Reproductive Tracts in Sprague-Dawley Rats. Journal of Toxicology and
Environmental Health, Part A 73(21-22): 1544-1559.
Lee, K.-Y., Shibutani, M., Takagi, H., Kato, N., Takigami, S., Uneyama, C., and Horose, M. 2003. Diverse developmental toxicity of di-n-butyl phthalate in both sexes of rat offspring after maternal exposure during the period from late gestation through lactation. Toxicology 203: 221–238.
Palermo, C.M., Foreman, J.E., Wikoff, D.S., and Lea, I. 2021. Development of a putative adverse outcome pathway network for male rat reproductive tract abnormalities with specific considerations for the androgen sensitive window of development. Current Research in Toxicology 2: 254–271.
Qin, J., Tsai, M.-J., and Tsai S.Y. 2008. Essential Roles of COUP-TFII in Leydig Cell Differentiation
and Male Fertility. Public Library of Science One 3(9): e3285.
Zhang, Y., Jiang, X., and Chen, B. 2004. Reproductive and developmental toxicity in F1 Sprague–Dawley male rats exposed to di-n-butyl phthalate in utero and during lactation and determination of its NOAEL. Reproductive Toxicology 18: 669–676.
NOTE: Italics indicate edits from John Frisch